A biochemical reaction

Equation:
Cl- + Hydrogen peroxide + H+ <=> Hypochlorous acid + H2O

Compounds:
  H2O (C00001, H2O)
  Hydrogen peroxide (C00027, H2O2)
  H+ (C00080, H)
  Cl- (C00698, Cl)
  Hypochlorous acid (C19697, HClO)

This reaction is chloride:hydrogen-peroxide oxidoreductase (hypochlorite-forming).
KEGG reaction R09564

Enzymes:
  myeloperoxidase (EC 1.11.2.2)

Cross-references:
  RHEA: 28221
